An enzyme

Reaction:
  acetyl-CoA + (E)-glutaconate = acetate + glutaconyl-1-CoA

Reactions in KEGG:
  Acetyl-CoA + 2-Hydroxyglutarate <=> Acetate + 2-Hydroxyglutaryl-CoA (R04000)
  Acetyl-CoA + Acrylic acid <=> Acetate + Propenoyl-CoA (R05509)
  Acetyl-CoA + (E)-Glutaconate <=> Acetate + Glutaconyl-1-CoA (R03884)

Substrates:
  acetyl-CoA; (E)-glutaconate

Products:
  acetate; glutaconyl-1-CoA

Pathways:
  Styrene degradation (map00643)
  Butanoate metabolism (map00650)
  Metabolic pathways (map01100)
  Microbial metabolism in diverse environments (map01120)

The enzyme described above: glutaconate CoA-transferase
EC 2.8.3.12
Class: Transferases > Transferring sulfur-containing groups > CoA-transferases
Systematic name: acetyl-CoA:(E)-glutaconate CoA-transferase

Comment:
  Glutarate, (R)-2-hydroxyglutarate, propenoate and propanoate, but not (Z)-glutaconate, can also act as acceptors.

Orthologs:
  glutaconate CoA-transferase, subunit A (gctA, K01039)
  glutaconate CoA-transferase, subunit B (gctB, K01040)

History:
  EC 2.8.3.12 created 1984, modified 2002

References:
  Buckel W et al. Glutaconate CoA-transferase from Acidaminococcus fermentans. Eur J Biochem 118:315-21 (1981) PMID:6945182
